Organism: Homo sapiens

Regulation collected from pathway and interaction resources:
LAMC1 (Laminin subunit gamma-1) activates [this gene product] [CellTalkDB, Fantom5, HINT, NetPath, STRING, Wang, iTALK; PMID 32196115, 34188035, 10671376, 11733063, 7721947]
LAMA5 (Laminin subunit alpha-5) activates [this gene product] [CellTalkDB, EMBRACE, Fantom5, HINT, NetPath, STRING, Wang, iTALK; PMID 32196115, 34188035, 10671376, 11733063]
LAMB1 (Laminin subunit beta-1) activates [this gene product] [CellTalkDB, EMBRACE, Fantom5, HINT, HPMR, NetPath, Ramilowski2015, STRING, Wang, connectomeDB2020, iTALK; PMID 10842354, 34188035, 11733063, 7721947]
ADAM9 (Disintegrin and metalloproteinase domain-containing protein 9) activates [this gene product] [CellTalkDB, Fantom5, HPMR, HPRD, Ramilowski2015, Wang, connectomeDB2020, iTALK; PMID 10825303, 15361064, 15]
LAMA1 (Laminin subunit alpha-1) acts on [this gene product] [CellTalkDB, EMBRACE, Fantom5, HPMR, NetPath, STRING, Wang, iTALK; PMID 32196115, 10842354, 7721947]
GIPC1 (PDZ domain-containing protein GIPC1) acts on [this gene product] [HPRD, Lit-BM-17, PDZBase; PMID 11479315, 11852236]
LAMA2 (Laminin subunit alpha-2) activates [this gene product] [CellTalkDB, EMBRACE, Fantom5, NetPath, STRING, Wang, iTALK; PMID 32196115, 7721947]
LAMB2 (Laminin subunit beta-2) activates [this gene product] [NetPath, Wang; PMID 10671376, 7721947]
LAMB3 (Laminin subunit beta-3) activates [this gene product] [CellTalkDB, EMBRACE, Fantom5, NetPath, STRING, Wang, iTALK; PMID 32196115, 8143784]
LAMC2 (Laminin subunit gamma-2) activates [this gene product] [CellTalkDB, Fantom5, HPMR, NetPath, Ramilowski2015, STRING, Wang, connectomeDB2020, iTALK; PMID 10842354, 8143784]
MDK (Midkine) acts on [this gene product] [CellTalkDB, EMBRACE, Fantom5, STRING, connectomeDB2020, iTALK; PMID 32196115, 15466886]
PRKCD (Protein kinase C delta type) activates [this gene product] [CancerCellMap, Cui2007, HPRD, PhosphoPoint, Wang; PMID 11389095, 12919677]
ADAM2 (Disintegrin and metalloproteinase domain-containing protein 2) activates [this gene product] [CellTalkDB, Fantom5, HPMR, Ramilowski2015, Wang, connectomeDB2020, iTALK; PMID 9889149]
COL6A1 (Collagen alpha-1(VI) chain) activates [this gene product] [CellTalkDB, EMBRACE, Fantom5, STRING, Wang, iTALK; PMID 32196115]
CSK (Tyrosine-protein kinase CSK) activates [this gene product] [Adhesome; PMID 10592173]
DUSP18 (Dual specificity protein phosphatase 18) activates [this gene product] [Fantom5, HPMR, Wang, iTALK; PMID 10842354]
EGFR (Epidermal growth factor receptor) activates [this gene product] [NetPath, Wang; PMID 11684709]
FN1 (Fibronectin) activates [this gene product] [CellTalkDB, EMBRACE, Fantom5, STRING, Wang, iTALK; PMID 32196115]
LAMA3 (Laminin subunit alpha-3) activates [this gene product] [NetPath, Wang; PMID 8143784]
LAMA4 (Laminin subunit alpha-4) activates [this gene product] [CellTalkDB, EMBRACE, Fantom5, STRING, Wang, iTALK; PMID 32196115]
LAMC3 (Laminin subunit gamma-3) acts on [this gene product] [CellTalkDB, EMBRACE, Fantom5, STRING, Wang, iTALK; PMID 32196115]
MET (Hepatocyte growth factor receptor) acts on [this gene product] [Cellinker; PMID 28536399]
THBS1 (Thrombospondin-1) activates [this gene product] [CellTalkDB, Cellinker, Fantom5, Ramilowski2015, STRING, Wang, connectomeDB2020, iTALK; PMID 12909644]
THBS2 (Thrombospondin-2) activates [this gene product] [CellTalkDB, Cellinker, EMBRACE, Fantom5, Ramilowski2015, STRING, Wang, connectomeDB2020, iTALK; PMID 12909644]
TSPAN1 (Tetraspanin-1) acts on [this gene product] [Cellinker, Wang; PMID 30514341]
Signalling regulators without a cited paper, each activates [this gene product]: CASP3, CASP7, CHAD, COL11A1, COL11A2, COL1A1, COL1A2, COL2A1, COL3A1, COL4A1, COL4A2, COL4A4, COL4A6, COL5A1, COL5A2, COL5A3, COL6A2, COL6A3, COL6A6, COMP, EGF, IBSP, IL1A, PRKCA, RELN, RXRA, RXRB, RXRG, SPP1, THBS3, THBS4, TNC, TNN, TNR, TNXB, VTN, VWF [Wang]
Signalling regulators without a cited paper, each inhibits [this gene product]: CBL, MAX, MYC, ZBTB17 [Wang]
Signalling regulators without a cited paper, each acts on [this gene product]: FYN [PhosphoPoint]
MYC (Myc proto-oncogene protein) represses transcription of [this gene product] [DoRothEA-A, GEREDB, HTRI, HTRIdb, RegNetwork, TRED, DoRothEA confidence A; PMID 11318876, 12695333]
AR (Androgen receptor) regulates transcription of [this gene product] [HTRIdb; PMID 20610535]
FOXP3 (Forkhead box protein P3) regulates transcription of [this gene product] [HTRIdb; PMID 20554955]
POU5F1 (POU domain, class 5, transcription factor 1) induces transcription of [this gene product] [TRRUST, DoRothEA confidence D; PMID 22311737]
SOX2 (Transcription factor SOX-2) induces transcription of [this gene product] [TRRUST, DoRothEA confidence D; PMID 22311737]
YBX1 (Y-box-binding protein 1) regulates transcription of [this gene product] [PAZAR; PMID 20332234]
hsa-miR-29b targets the mRNA of [this gene product] [miRTarBase; PMID 23354167, 24091622]
hsa-miR-29a-3p targets the mRNA of [this gene product] [miRTarBase; PMID 24091622]
hsa-miR-29c targets the mRNA of [this gene product] [miRTarBase; PMID 24091622]
hsa-miR-302b targets the mRNA of [this gene product] [miRTarBase; PMID 32806777]
hsa-miR-92b-3p targets the mRNA of [this gene product] [miRTarBase; PMID 28036265]
Binding partners, no direction known: COL17A1 [CancerCellMap, Cui2007, HPRD, NetPath, SPIKE, Wang; PMID 11733063, 7790367, 9856810, 11739652, 9500991]; ERBB2 [NetPath, Wang; PMID 11331299]; GRB2 [Adhesome, HPRD; PMID 7556090]; ITGB1 [Adhesome, HINT, HPRD, SPIKE, Wang; PMID 11741585, 2649503, 8143784, 33961781, 34188035, 9425259]; ITGB4 [Adhesome, CancerCellMap, Cui2007, HINT, HPRD, IntAct, NetPath, SPIKE, Wang; PMID 10926936, 21880726, 2649503, 8707838, 9660880, 11438664, 12867433, 33961781, 35657344, 10671376, 11331299, 11684709, 11733063, 14602071, 7721947, 8143784]; PXN [Adhesome, HPRD, Wang; PMID 12033289]; RPSA [CancerCellMap, Cui2007, HPRD, NetPath, Wang; PMID 8999943, 10477615]

Intercellular roles and location: adhesion, cell adhesion, cell surface, extracellular, intracellular, matrix adhesion, plasma membrane, plasma membrane transmembrane, receptor, transmembrane, transmembrane predicted
NetPath pathways: Alpha6 Beta4 Integrin

Target: ITGA6
Identifier: P23229
Protein name: Integrin alpha-6